Isoorientin (cpd01254) in ModelSEED biochemistry

formula C21H20O11, charge 0, mass 447.0; SMILES O=c1cc(-c2ccc(O)c(O)c2)oc2cc(O)c([C@@H]3O[C@H](CO)[C@@H](O)[C@H](O)[C@H]3O)c(O)c12; InChIKey ODBRNZZJSYPIDI-VJXVFPJBSA-N

Synonyms: (1S)-1,5-anhydro-1-[2-(3,4-dihydroxyphenyl)-5-hydroxy-7-oxido-4-oxo-4H-chromen-6-yl]-D-glucitol; 6C-hexosyl-flavone; C-hexosyl-luteolin; Homoorientin; isoorientin 7-olate; isoorientin anion

KEGG C01821; MetaCyc CPD-12657; ChEBI 58333

Formed in:
- C-glucosyl-2-hydroxyflavanone => 2 H+ + Isoorientin (rxn22052)
Consumed in:
- S-Adenosyl-L-methionine + Isoorientin <=> S-Adenosyl-homocysteine + H+ + Isoscoparin (rxn02649, EC 2.1.1.78)